EC 3.4.22.2: papain (BRENDA) (part 1 of 7)
Reaction: Hydrolysis of proteins with broad specificity for peptide bonds, but preference for an amino acid bearing a large hydrophobic side chain at the P2 position. Does not accept Val in P1'
Class: Hydrolases > Acting on peptide bonds (peptidases) > Cysteine endopeptidases
Synonyms: Adolph's Meat Tenderizer, arbuz, EC 3.4.4.10, enzeco papain, papain, papain-like cysteine protease, papain-like protease, papaine, papaya peptidase I, papaya proteinase 1, papayotin, PLCP, PLpro, PPI, summetrin, velardon

Protein:
- Carica papaya, Alphacoronavirus [Vartak 1980, Dubois 1988, Glazer 1971, Saito 1987, Abe 1988, Groeger 1989, Cohen 1986, Chiou 1986, Storer 1985, Syu 1983, Kilara 1977, Messing 1970, Burke 1974, Jones 1974, Drenth 1971, Skelton 1968a, Matsumoto 1998, Sueyoshi 1985, Lowe 1976, Mitchell 1970, Blumberg 1970, Fink 1969, Menard 1998, Skelton 1968b, Skelton 1968c]
- further papers [Sluyterman 1964a, Sluyterman 1964b, Baker 1987, Smyth 1967, Schröder 1993, Carty 1964, Kim 1992, Stubbs 1990, Mekkes 1997, Yamamoto 1992, Yamamoto 1990, Menard 1990, Khouri 1991, Matsumoto 1994, Kozak 1997, LaLonde 1998, Inman 1968, Brocklehurst 1974, Brocklehurst 1973, Brocklehurst 1981, Kennedy 1981, Abernethy 1982, Szabelski 2001a, Szabelski 2001b, Tseng 2000]
- further papers [Achilles 2000a, Edwin 2002, Lowther 2002, Theodorou 2001, Hwang 2002, Edwin 2000, Xian 2000, Ghosh 2001, Luo 2002, Golan 2000, Kaul 2002, Achilles 2000b, Sharma 2003, Franco 2002, Naeem 2004, Bratkovic 2005, Vishu Kumar 2005, Gul 2006, Valente 2006, Theppakorn 2004, Lei 2004, Konno 2004, Alphey 2006, Gul 2008, Narai-Kanayama 2008]
- further papers [Naeem 2006, Theodorou 2007, Haquette 2007, Martinez 2007, Sathish 2007, Hatori 2007, Sangeetha 2006, Li 2006, Grabovac 2007, Shabab 2008, Diaz-Mochon 2009, Su 2009, Homaei 2010, Chen 2009a, Chen 2009b, Zhang 2010, Li 2010a, Andrade 2010, Kempson 2010, da Silva 2010, Szabo 2009, Jeong 2010, Mehta 2010, Rudolf 2009, Hyono 2009]
- further papers [Panicker 2009, Choudhury 2010, Zhao 2009, Oliveira 2009, Shokhen 2009, Zulli 2010, Hu 2012, de Beer 2011, Li 2010b, Llerena-Suster 2012, Homaei 2014, Kim 2012, Uygun 2012, Fan 2012, Chalabi 2014, Chou 2012, Wei 2013, Rudakova 2014, Mohr 2013, Esti 2013, Alpay 2015, Richau 2012]
- estimated as a fraction of papaya latex; Carica papaya [Cornell 2009]
- P00784; Carica papaya [Lang 2007, Xue 2009, Redzynia 2009, Choudhury 2009, Chu 2011, Shokhen 2011, Milosevic 2019, Mugita 2017, Lachmanova 2016, Pan 2016, Roy 2018, Homaei 2017, Homaei 2015, Leichner 2017, Barekat 2019, Feng 2017, Liu 2015, Zhang 2016]
- P00784 (enzyme precursor); Carica papaya [Gutierrez-Gonzalez 2006]
- P00784 (var. Zhonghuang); Carica papaya [Liu 2018]

References:
[Vartak 1980] Vartak, H.G.; Rele, M.V.; Jagannathan, V. Proteinase inhibitors from Vigna unguiculata subsp. cylindrica. III. Properties and kinetics of inhibitors of papain, subtilisin, and trypsin (1980), Arch. Biochem. Biophys., 204, 134-140.
[Dubois 1988] Dubois, T.; Jacquet, A.; Schnek, A.G.; Looze, Y. The thiol proteinases from the latex of Carica papaya L. I. Fractionation, purification and preliminary characterization (1988), Biol. Chem. Hoppe-Seyler, 369, 733-740.
[Glazer 1971] Glazer, A.N.; Smith, E.L. Papain and other plant sulfhydryl proteolytic enzymes (1971), The Enzymes, 3rd Ed. (Boyer, P. D. , ed. ), 3, 501-546.
[Saito 1987] Saito, M.; Kawaguchi, N.; Hashimoto, M.; Kodama, T.; Higuchi, N.; Tanaka, T.; Nomoto, K.; Murachi, T. Purification and structure of novel cysteine proteinase inhibitors, staccopins P1 and P2, from Staphylococcus tanabeensis (1987), Agric. Biol. Chem., 51, 861-868.
[Abe 1988] Abe, K.; Emori, Y.; Kondo, H.; Arai, S.; Suzuki, K. The NH2-terminal 21 amino acid residues are not essential for the papain-inhibitory activity of oryzacystatin, a member of the cystatin superfamily. Expression of oryzacystatin cDNA and its truncated fragments in Escherichia coli (1988), J. Biol. Chem., 263, 7655-7659.
[Groeger 1989] Groeger, U.; Stehle, P.; Furst, P.; Leuchtenberger, W.; Drauz, K. Papain-catalyzed synthesis of dipeptides (1989), Food Biotechnol., 2, 187-198.
[Cohen 1986] Cohen, L.W.; Coghlan, V.M.; Dihel, L.C. Cloning and sequencing of papain-encoding cDNA (1986), Gene, 48, 219-227.
[Chiou 1986] Chiou, R.Y.Y.; Beuchat, L.R. Characteristics and application of immobilized papain in a continuous-flow reactor (1986), Biotechnol. Appl. Biochem., 8, 529-536.
[Storer 1985] Storer, A.; Carey, P.R. Comparison of the kinetics and mechanism of the papain-catalyzed hydrolysis of esters and thiono esters (1985), Biochemistry, 24, 6808-6818.
[Syu 1983] Syu, W.J.; Wu, S.H.; Wang, K.T. Purification of papain by affinity chromatography (1983), J. Chromatogr., 262, 346-351.
[Kilara 1977] Kilara, A.; Shahani, K.M.; Wagner, F.W. Preparation and properties of immobilized papain and lipase (1977), Biotechnol. Bioeng., 14, 1703-1714.
[Messing 1970] Messing, R.A. Insoluble papain prepared by adsorption on porous glass (1970), Enzymologia, 38, 39-42.
[Burke 1974] Burke, D.E.; Lewis, S.D.; Shafer, J.A. A two-step procedure for purification of papain from extract of papaya latex (1974), Arch. Biochem. Biophys., 164, 30-36.
[Jones 1974] Jones, J.G.; Mercier, P.L. Refined papain (1974), Process Biochem., , 21-24.
[Drenth 1971] Drenth, J.; Jansonius, J.N.; Koekoek, R.; Wolters, B.G. Papain, X-ray structure (1971), The Enzymes, 3rd Ed. (Boyer, P. D. , ed. ), 3, 485-499.
[Skelton 1968a] Skelton, G.S. Papaya proteinases. III. Effect of activators on the hydrolysis of benzoyl argininamide (1968), Enzymologia, 35, 279-282.
[Matsumoto 1998] Matsumoto, K.; Murata, M.; Sumiya, S.; Mizoue, K.; Kitamura, K.; Ishida, T. X-ray crystal structure of papain complexed with cathepsin B-specific covalent-type inhibitor: substrate specificity and inhibitory activity (1998), Biochim. Biophys. Acta, 1383, 93-100.
[Sueyoshi 1985] Sueyoshi, T.; Enjyoji, K.; Shimada, T.; Kato, H.; Iwanaga, S.; Bando, Y.; Kominami, E.; Katunuma, N. A new function of kininogens as thiol-proteinase inhibitors: inhibition of papain and cathepsins B, H and L by bovine, rat and human plasma kininogens (1985), FEBS Lett., 182, 193-195.
[Lowe 1976] Lowe, G. The cysteine proteinases (1976), Tetrahedron, 32, 291-302.
[Mitchell 1970] Mitchell, R.E.J.; Chaiken, I.M.; Smith, E.L. The complete amino acid sequence of papain. Additions and corrections (1970), J. Biol. Chem., 245, 3485-3492.
[Blumberg 1970] Blumberg, S.; Schechter, I.; Berger, A. The purification of papain by affinity chromatography (1970), Eur. J. Biochem., 15, 97-102.
[Fink 1969] Fink, A.L.; Bender, M.L. Binding sites for substrate leaving groups and added nucleophiles in papain-catalyzed hydrolyses (1969), Biochemistry, 8, 5109-5118.
[Menard 1998] Menard, R.; Storer, A.C. Papain (1998), Handbook of proteolytic enzymes (Barrett, A. J. , Rawlings, N. D. , Woessner, J. F. , eds. ) Academic Press, , 555-557.
[Skelton 1968b] Skelton, G.S. Papaya proteinases. I. Temperature-and pH-stability curves (1968), Enzymologia, 35, 270-274.
[Skelton 1968c] Skelton, G.S. Papaya proteinases. II. Effect of ascorbic acid on proteolytic activity (1968), Enzymologia, 35, 275-278.
[Sluyterman 1964a] Sluyterman, L.A.AE. Product inhibition of papain action (1964), Biochim. Biophys. Acta, 85, 316-321.
[Sluyterman 1964b] Sluyterman, L.A.AE. Kinetics of the hydrolysis of benzoylglycine ethyl ester catalyzed by papain (1964), Biochim. Biophys. Acta, 85, 305-315.
[Baker 1987] Baker, E.; Drenth, J. The thiol proteases: structure and mechanism (1987), Biological Macromolecules and Assemblies (Junak, F. McPherson eds. ), 3, 313-368.
[Smyth 1967] Smyth, D.G. Use of papain, pepsin, and subtilisin in sequence determination (1967), Methods Enzymol., 11, 421-426.
[Schröder 1993] Schröder, E.; Phillips, C.; Garman, E.; Harlos, K.; Crawford, C. X-ray crystallographic structure of a papain-leupeptin complex (1993), FEBS Lett., 315, 38-42.
[Carty 1964] Carty, R.P.; Kirschenbaum, D.M. The papain-catalyzed synthesis of hippuryl anilide (1964), Biochim. Biophys. Acta, 85, 446-461.
[Kim 1992] Kim, M.J.; Yamamoto, D.; Matsumoto, K.; Inoue, M.; Ishida, T.; Mizuno, H.; Sumiya, S.; Kitamura, K. Crystal structure of papain-E64-c complex. Binding diversity of E64-c to papain S2 and S3 subsites (1992), Biochem. J., 287, 797-803.
[Stubbs 1990] Stubbs, M.T.; Laber, B.; Bode, W.; Huber, R.; Jerala, R.; Lenaricic, B.; Turk, V. The refined 2.4 A X-ray crystal structure of recombinant human stefin B in complex with the cysteine proteinase papain: a novel type of proteinase inhibitor interaction (1990), EMBO J., 9, 1939-1947.
[Mekkes 1997] Mekkes, J.R.; le Poole, I.C.; Das, P.K.; Kammeyer, A.; Westerhof, W. In vitro tissue-digesting properties of krill enzymes compared with fibrinolysin/DNAse, papain and placebo (1997), Int. J. Biochem. Cell Biol., 29, 703-706.
[Yamamoto 1992] Yamamoto, A.; Tomoo, K.; Doi, M.; Ohishi, H.; Inoue, M.; Ishida, T.; Yamamoto, D.; Tsuboi, S.; Okamoto, H.; Okada, Y. Crystal structure of papain-succinyl-Gln-Val-Val-Ala-Ala-p-nitroanilide complex at 1.7-A resolution: noncovalent binding mode of a common sequence of endogenous thiol protease inhibitors (1992), Biochemistry, 31, 11305-11309.
[Yamamoto 1990] Yamamoto, D.; Ishida, T.; Inoue, M. A comparison between the binding modes of a substrate and inhibitor to papain as observed in complex crystal structures (1990), Biochem. Biophys. Res. Commun., 171, 711-716.
[Menard 1990] Menard, R.; Khouri, H.E.; Plouffe, C.; Dupras, R.; Ripoll, D.; Vernet, T.; Tessier, D.C.; Laliberte, F.; Thomas, D.Y.; Storer, A.C. A protein engineering study of the role of aspartate 158 in the catalytic mechanism of papain (1990), Biochemistry, 29, 6706-6713.
[Khouri 1991] Khouri, H.E.; Vernet, T.; Menard, R.; Parlati, F.; Laflamme, P.; Tessier, D.C.; Gour-Salin, B.; Thomas, D.Y.; Storer, A.C. Engineering of papain (1991), Biochemistry, 30, 8929-8936.
[Matsumoto 1994] Matsumoto, K.; Murata, M.; Sumiya, S.; Kitamura, K.; Ishida, T. Clarification of substrate specificity of papain by crystal analyses of complexes with covalent-type inhibitors (1994), Biochim. Biophys. Acta, 1208, 268-276.
[Kozak 1997] Kozak, M.; Kozian, E.; Gronka, Z.; Jaskolski, M. Crystallization and preliminary crystallographic studies of a new form of papain from Carica papaya (1997), Acta Biochim. Pol., 44, 601-606.
[LaLonde 1998] LaLonde, J.M.; Zhao, B.; Smith, W.W.; Janson, C.A.; DesJarlais, R.I.; Tomaszek, T.A.; Carr, T.J.; Thompson, S.K.; Oh, H.; Yamashita, D.N.; Veber, D.F.; Abdel-Meguid, S.S. Use of papain as a model for the structure-based design of cathepsin K inhibitors: crystal structures of two papain-inhibitor complexes demonstrate binding to S'-subsites (1998), J. Med. Chem., 41, 4567-4576.
[Inman 1968] Inman, F.P.; Hazen, S.R. Characterization of a large fragment produced by proteolysis of human immunoglobulin M with papain (1968), J. Biol. Chem., 243, 5598-5604.
[Brocklehurst 1974] Brocklehurst, K.; Carlsson, J.; Kierstan, M.P.J.; Crok, E.M. Covalent chromatography by thiol-disulfide interchange (1974), Methods Enzymol., 34B, 532-544.
[Brocklehurst 1973] Brocklehurst, K.; Carlsson, J.; Kierstan, M.P.J.; Crook, E.M. Covalent chromatography. Preparation of fully active papain from dried papaya latex (1973), Biochem. J., 133, 573-584.
[Brocklehurst 1981] Brocklehurst, K.; Baines, B.S.; Kierstan, M.P.J. Papain and other constituents of Carica papaya L (1981), Top. Enzyme Ferment. Biotechnol., 5, 262-335.
[Kennedy 1981] Kennedy, J.F.; Pike, V.W. Papain, chymotrypsin and related proteins - a comparative study of their beer chill-proofing abilities and characteristics (1981), Enzyme Microb. Technol., 3, 59-63.
[Abernethy 1982] Abernethy, J.L.; Lovett, C.M.; Haddad, A.; Felberg, J.D. Stereoselective action of acylated crude papain toward mandelic and atrolactic hydrazides (1982), Bioorg. Chem., 11, 251-261.
[Szabelski 2001a] Szabelski, M.; Stachowiak, K.; Wiczk, W. Influence of organic solvents on papain kinetics (2001), Acta Biochim. Pol., 48, 1197-1201.
[Szabelski 2001b] Szabelski, M.; Stachowiak, K.; Wiczk, W. Influence of Me2SO and incubation time on papain activity studied using fluorogenic substrates (2001), Acta Biochim. Pol., 48, 995-1002.
[Tseng 2000] Tseng, C.C.; Tseng, C.P.; Levine, M.J.; Bobek, L.A. Differential effect toward inhibition of papain and cathepsin C by recombinant human salivary cystatin SN and its variants produced by a baculovirus system (2000), Arch. Biochem. Biophys., 380, 133-140.
[Achilles 2000a] Achilles, K.; Schirmeister, T.; Otto, H.H. beta-Lactam derivatives as enzyme inhibitors: 1-peptidyl derivatives of 4-phenylazetidin-2-one as inhibitors of elastase and papain (2000), Arch. Pharm., 333, 243-253.
[Edwin 2002] Edwin, F.; Sharma, Y.V.; Jagannadham, M.V. Stabilization of molten globule state of papain by urea (2002), Biochem. Biophys. Res. Commun., 290, 1441-1446.
[Lowther 2002] Lowther, J.; Djurdjevic-Pahl, A.; Hewage, C.; Malthouse, J.P. A 13C-NMR study of the inhibition of papain by a dipeptide-glyoxal inhibitor (2002), Biochem. J., 366, 983-987.
[Theodorou 2001] Theodorou, L.G.; Lymperopoulos, K.; Bieth, J.G.; Papamichael, E.M. Insight into the catalysis of hydrolysis of four newly synthesized substrates by papain: a proton inventory study (2001), Biochemistry, 40, 3996-4004.
[Hwang 2002] Hwang, S.R.; Steineckert, B.; Toneff, T.; Bundey, R.; Logvinova, A.V.; Goldsmith, P.; Hook, V.Y. The novel serpin endopin 2 demonstrates cross-class inhibition of papain and elastase: localization of endopin 2 to regulated secretory vesicles of neuroendocrine chromaffin cells (2002), Biochemistry, 41, 10397-10405.
[Edwin 2000] Edwin, F.; Jagannadham, M.V. Single disulfide bond reduced papain exists in a compact intermediate state (2000), Biochim. Biophys. Acta, 1479, 69-82.
[Xian 2000] Xian, M.; Chen, X.; Liu, Z.; Wang, K.; Wang, P.G. Inhibition of papain by S-nitrosothiols. Formation of mixed disulfides (2000), J. Biol. Chem., 275, 20467-20473.
[Ghosh 2001] Ghosh, K.; Chattopadhyaya, R. Papain does not cleave operator-bound lambda repressor: structural characterization of the carboxy terminal domain and the hinge (2001), J. Biomol. Struct. Dyn., 18, 557-567.
[Luo 2002] Luo, Q.; Mao, X.; Kong, L.; Huang, X.; Zou, H. High-performance affinity chromatography for characterization of human immunoglobulin G digestion with papain (2002), J. Chromatogr. B, 776, 139-147.
[Golan 2000] Golan, R.; Zehavi, U.; Naim, M.; Patchornik, A.; Smirnoff, P.; Herchman, M. Inhibition of Papaya latex papain by photosensitive inhibitors. 1-(4,5-dimethoxy-2-nitrophenyl)-2-nitroethene and 1,1-dicyano-2-(4,5-dimethoxy-2-nitrophenyl)-ethene (2000), J. Protein Chem., 19, 117-122.
[Kaul 2002] Kaul, P.; Sathish, H.A.; Prakash, V. Effect of metal ions on structure and activity of papain from Carica papaya (2002), Nahrung, 46, 2-6.
[Achilles 2000b] Achilles, K.; Schneider, M.; Schirmeister, T.; Otto, H.H. beta-Lactam derivatives as enzyme inhibitors: N-substituted derivatives of (S)-4-oxoazetidine-2-carboxylate as inhibitors of elastase and papain (2000), Pharmazie, 55, 798-802.
[Sharma 2003] Sharma, Y.V.; Jagannadham, M.V. N-terminal domain unfolds first in the sequential unfolding of papain (2003), Protein Pept. Lett., 10, 83-90.
[Franco 2002] Franco, O.L.; Grossi de Sa, M.F.; Sales, M.P.; Mello, L.V.; Oliveira, A.S.; Rigden, D.J. Overlapping binding sites for trypsin and papain on a Kunitz-type proteinase inhibitor from Prosopis juliflora (2002), Proteins Struct. Funct. Genet., 49, 335-341.
[Naeem 2004] Naeem, A.; Khan, K.A.; Khan, R.H. Characterization of a partially folded intermediate of papain induced by fluorinated alcohols at low pH (2004), Arch. Biochem. Biophys., 432, 79-87.
[Gutierrez-Gonzalez 2006] Gutierrez-Gonzalez, L.H.; Rojo-Dominguez, A.; Cabrera-Gonzalez, N.E.; Perez-Montfort, R.; Padilla-Zuniga, A.J. Loosely packed papain prosegment displays inhibitory activity (2006), Arch. Biochem. Biophys., 446, 151-160.
[Bratkovic 2005] Bratkovic, T.; Lunder, M.; Popovic, T.; Kreft, S.; Turk, B.; Strukelj, B.; Urleb, U. Affinity selection to papain yields potent peptide inhibitors of cathepsins L, B, H, and K (2005), Biochem. Biophys. Res. Commun., 332, 897-903.
[Vishu Kumar 2005] Vishu Kumar, A.B.; Varadaraj, M.C.; Gowda, L.R.; Tharanathan, R.N. Characterization of chito-oligosaccharides prepared by chitosanolysis with the aid of papain and pronase, and their bactericidal action against Bacillus cereus and Escherichia coli (2005), Biochem. J., 391, 167-175.
[Gul 2006] Gul, S.; Mellor, G.W.; Thomas, E.W.; Brocklehurst, K. Temperature-dependences of the kinetics of reactions of papain and actinidin with a series of reactivity probes differing in key molecular recognition features (2006), Biochem. J., 396, 17-21.
[Valente 2006] Valente, C.; Guedes, R.C.; Moreira, R.; Iley, J.; Gut, J.; Rosenthal, P.J. Dipeptide vinyl sultams: synthesis via the Wittig-Horner reaction and activity against papain, falcipain-2 and Plasmodium falciparum (2006), Bioorg. Med. Chem. Lett., 16, 4115-4119.
[Theppakorn 2004] Theppakorn, T.; Kanasawud, P.; Halling, P.J. Activity of immobilized papain dehydrated by n-propanol in low-water media (2004), Biotechnol. Lett., 26, 133-136.
[Lei 2004] Lei, H.; Wang, W.; Chen, L.; Li, X.; Yi, B.; Deng, L. The preparation and catalytically active characterization of papain immobilized on magnetic composite microspheres (2004), Enzyme Microb. Technol., 35, 15-21.
[Konno 2004] Konno, K.; Hirayama, C.; Nakamura, M.; Tateishi, K.; Tamura, Y.; Hattori, M.; Kohno, K. Papain protects papaya tress from herbivorous insects: role of cysteine proteases in latex (2004), Plant J., 37, 370-374.
[Alphey 2006] Alphey, M.S.; Hunter, W.N. High-resolution complex of papain with remnants of a cysteine protease inhibitor derived from Trypanosoma brucei (2006), Acta Crystallogr. Sect. F, F62, 504-508.
[Gul 2008] Gul, S.; Hussain, S.; Thomas, M.P.; Resmini, M.; Verma, C.S.; Thomas, E.W.; Brocklehurst, K. Generation of nucleophilic character in the Cys25/His159 ion pair of papain involves Trp177 but not Asp158 (2008), Biochemistry, 47, 2025-2035.
[Narai-Kanayama 2008] Narai-Kanayama, A.; Koshino, H.; Aso, K. Mass spectrometric and kinetic studies on slow progression of papain-catalyzed polymerization of L-glutamic acid diethyl ester (2008), Biochim. Biophys. Acta, 1780, 881-891.
[Naeem 2006] Naeem, A.; Fatima, S.; Khan, R.H. Characterization of partially folded intermediates of papain in presence of cationic, anionic, and nonionic detergents at low pH (2006), Biopolymers, 83, 1-10.
[Theodorou 2007] Theodorou, L.G.; Bieth, J.G.; Papamichael, E.M. The catalytic mode of cysteine proteinases of papain (C1) family (2007), Biores. Technol., 98, 1931-1939.
[Haquette 2007] Haquette, P.; Salmain, M.; Svedlung, K.; Martel, A.; Rudolf, B.; Zakrzewski, J.; Cordier, S.; Roisnel, T.; Fosse, C.; Jaouen, G. Cysteine-specific, covalent anchoring of transition organometallic complexes to the protein papain from Carica papaya (2007), ChemBioChem, 8, 224-231.
[Martinez 2007] Martinez, M.; Diaz-Mendoza, M.; Carrillo, L.; Diaz, I. Carboxy terminal extended phytocystatins are bifunctional inhibitors of papain and legumain cysteine proteinases (2007), FEBS Lett., 581, 2914-2918.
[Sathish 2007] Sathish, H.A.; Kumar, P.R.; Prakash, V. Mechanism of solvent induced thermal stabilization of papain (2007), Int. J. Biol. Macromol., 41, 383-390.
[Hatori 2007] Hatori, Y.; Majima, E.; Tsuda, T.; Toyoshima, C. Domain organization and movements in heavy metal ion pumps: papain digestion of CopA, a Cu+-transporting ATPase (2007), J. Biol. Chem., 282, 25213-25221.
[Sangeetha 2006] Sangeetha, K.; Abraham, T.E. Chemical modification of papain for use in alkaline medium (2006), J. Mol. Catal. B, 38, 171-177.
[Li 2006] Li, G.; Vaidya, A.; Viswanathan, K.; Cui, J.; Xie, W.; Gao, W.; Gross, R.A. Rapid regioselective oligomerization of L-glutamic acid diethyl ester catalyzed by papain (2006), Macromolecules, 39, 7915-7921.
[Grabovac 2007] Grabovac, V.; Schmitz, T.; Foeger, F.; Bernkop-Schnuerch, A. Papain: an effective permeation enhancer for orally administered low molecular weight heparin (2007), Pharm. Res., 24, 1001-1006.
[Shabab 2008] Shabab, M.; Kulkarni, M.J.; Khan, M.I. Study of papain-cystatin interaction by intensity fading MALDI-TOF-MS (2008), Protein J., 27, 7-12.
[Lang 2007] Lang, A.; Hatscher, C.; Kuhl, P. Papain-catalyzed synthesis of Z-L-aminoacyl-antipyrine amides from Z-protected amino acid esters and 4-aminoantipyrine (2007), Tetrahedron Lett., 48, 3371-3374.
[Cornell 2009] Cornell, H.J.; Doherty, W.; Stelmasiak, T. Papaya latex enzymes capable of detoxification of gliadin (2009), Amino Acids, 38, 155-165.
[Diaz-Mochon 2009] Diaz-Mochon, J.J.; Planonth, S.; Bradley, M. From 10,000 to 1: Selective synthesis and enzymatic evaluation of fluorescence resonance energy transfer peptides as specific substrates for chymopapain (2009), Anal. Biochem., 384, 101-105.
[Xue 2009] Xue, Y.; Nie, H.; Zhu, L.; Li, S.; Zhang, H. Immobilization of Modified Papain with Anhydride Groups on Activated Cotton Fabric (2009), Appl. Biochem. Biotechnol., 160, 109-121.
[Su 2009] Su, S.N.; Nie, H.L.; Zhu, L.M.; Chen, T.X. Optimization of adsorption conditions of papain on dye affinity membrane using response surface methodology (2009), Biores. Technol., 100, 2336-2340.
[Redzynia 2009] Redzynia, I.; Ljunggren, A.; Bujacz, A.; Abrahamson, M.; Jaskolski, M.; Bujacz, G. Crystal structure of the parasite inhibitor chagasin in complex with papain allows identification of structural requirements for broad reactivity and specificity determinants for target proteases (2009), FEBS J., 276, 793-806.
[Choudhury 2009] Choudhury, D.; Roy, S.; Chakrabarti, C.; Biswas, S.; Dattagupta, J.K. Production and recovery of recombinant propapain with high yield (2009), Phytochemistry, 70, 465-472.
[Homaei 2010] Homaei, A.A.; Sajedi, R.H.; Sariri, R.; Seyfzadeh, S.; Stevanato, R. Cysteine enhances activity and stability of immobilized papain (2010), Amino Acids, 38, 937-942.
[Chen 2009a] Chen, C.X.; Jiang, B.; Branford-White, C.; Zhu, L.M. Enantioselective reductive amination of alpha-keto acids by papain-based semisynthetic enzyme (2009), Biochemistry (Moscow), 74, 36-40.
[Chen 2009b] Chen, T.X.; Nie, H.L.; Li, S.B.; Branford-White, C.; Su, S.N.; Zhu, L.M. Comparison: adsorption of papain using immobilized dye ligands on affinity membranes (2009), Colloids Surf. B Biointerfaces, 72, 25-31.
[Zhang 2010] Zhang, Y.; Shi, G.; Zhao, F. Hydrolysis of casein catalyzed by papain in n-propanol/NaCl two-phase system (2010), Enzyme Microb. Technol., 46, 438-443.
[Li 2010a] Li, S.; Tang, Y. Accurate determination of internalization for target binding antibody using papain digestion and flow cytometry (2010), Hybridoma, 29, 133-139.
[Andrade 2010] Andrade, L.B.; Oliveira, A.S.; Ribeiro, J.K.; Kiyota, S.; Vasconcelos, I.M.; de Oliveira, J.T.; de Sales, M.P. Effects of a novel pathogenesis-related class 10 (PR-10) protein from Crotalaria pallida roots with papain inhibitory activity against root-knot nematode Meloidogyne incognita (2010), J. Agric. Food Chem., 58, 4145-4152.
[Kempson 2010] Kempson, I.M.; Barnes, T.J.; Prestidge, C.A. Use of TOF-SIMS to study adsorption and loading behavior of methylene blue and papain in a nano-porous silicon layer (2010), J. Am. Soc. Mass Spectrom., 21, 254-260.
[da Silva 2010] da Silva, C.R.; Oliveira, M.B.; Motta, E.S.; de Almeida, G.S.; Varanda, L.L.; de Padula, M.; Leitao, A.C.; Caldeira-de-Araujo, A. Genotoxic and cytotoxic safety evaluation of papain (Carica papaya L.) using in vitro assays (2010), J. Biomed. Biotechnol., 2010, 197898.
[Szabo 2009] Szabo, A.; Kotorman, M.; Laczko, I.; Simon, L. Influence of carbohydrates on stability of papain in aqueous tetrahydrofuran mixture (2009), J. Chem. Technol. Biotechnol., 84, 133-138.
[Jeong 2010] Jeong, J.; Hur, W. Even-numbered peptides from a papain hydrolysate of silk fibroin (2010), J. Chromatogr., 878, 836-840.
[Mehta 2010] Mehta, S.K.; Bhawna, S.K.; Ram, G. Behavior of papain in mixed micelles of anionic-cationic surfactants having similar tails and dissimilar head groups (2010), J. Colloid Interface Sci., 344, 105-111.
[Rudolf 2009] Rudolf, B.; Salmain, M.; Martel, A.; Palusiak, M.; Zakrzewski, J. eta(1)-N-succinimidato complexes of iron, molybdenum and tungsten as reversible inhibitors of papain (2009), J. Inorg. Biochem., 103, 1162-1168.
[Hyono 2009] Hyono, A.; Gaboriaud, F.; Mazda, T.; Takata, Y.; Ohshima, H.; Duval, J.F. Impacts of papain and neuraminidase enzyme treatment on electrohydrodynamics and IgG-mediated agglutination of type A red blood cells (2009), Langmuir, 25, 10873-10885.
[Panicker 2009] Panicker, S.; Borgia, J.; Fhied, C.; Mikecz, K.; Oegema, T.R. Oral glucosamine modulates the response of the liver and lymphocytes of the mesenteric lymph nodes in a papain-induced model of joint damage and repair (2009), Osteoarthritis Cartilage, 17, 1014-1021.
[Choudhury 2010] Choudhury, D.; Biswas, S.; Roy, S.; Dattagupta, J.K. Improving thermostability of papain through structure-based protein engineering (2010), Protein Eng. Des. Sel., 23, 457-467.
[Zhao 2009] Zhao, Y.; Gutshall, L.; Jiang, H.; Baker, A.; Beil, E.; Obmolova, G.; Carton, J.; Taudte, S.; Amegadzie, B. Two routes for production and purification of Fab fragments in biopharmaceutical discovery research: Papain digestion of mAb and transient expression in mammalian cells (2009), Protein Expr. Purif., 67, 182-189.
[Oliveira 2009] Oliveira, A.S.; Migliolo, L.; Aquino, R.O.; Ribeiro, J.K.; Macedo, L.L.; Bemquerer, M.P.; Santos, E.A.; Kiyota, S.; de Sales, M.P. Two Kunitz-type inhibitors with activity against trypsin and papain from Pithecellobium dumosum seeds: purification, characterization, and activity towards pest insect digestive enzyme (2009), Protein Pept. Lett., 16, 1526-1532.
[Shokhen 2009] Shokhen, M.; Khazanov, N.; Albeck, A. Challenging a paradigm: Theoretical calculations of the protonation state of the Cys25-His159 catalytic diad in free papain (2009), Proteins Struct. Funct. Bioinform., 77, 916-926.
[Zulli 2010] Zulli, G.; Lopes, P.; Velasco, M.; Alcantara, M.; Rogero, S.; Lugao, A.; Mathor, M. Influence of gamma radiation onto polymeric matrix with papain (2010), Radiat. Phys. Chem., 79, 286-288.
[Hu 2012] Hu, W.; Guan, Z.; Deng, X.; He, Y.H. Enzyme catalytic promiscuity: The papain-catalyzed Knoevenagel reaction (2012), Biochimie, 94, 656-661.
[de Beer 2011] de Beer, R.J.; Zarzycka, B.; Amatdjais-Groenen, H.I.; Jans, S.C.; Nuijens, T.; Quaedflieg, P.J.; van Delft, F.L.; Nabuurs, S.B.; Rutjes, F.P. Papain-catalyzed peptide bond formation: enzyme-specific activation with guanidinophenyl esters (2011), ChemBioChem, 12, 2201-2207.
[Chu 2011] Chu, M.H.; Liu, K.L.; Wu, H.Y.; Yeh, K.W.; Cheng, Y.S. Crystal structure of tarocystatin-papain complex: implications for the inhibition property of group-2 phytocystatins (2011), Planta, 234, 243-254.
[Li 2010b] Li, M.; Su, E.; You, P.; Gong, X.; Sun, M.; Xu, D.; Wei, D. Purification and in situ immobilization of papain with aqueous two-phase system (2010), PLoS ONE, 5, e15168.
[Llerena-Suster 2012] Llerena-Suster, C.; Jose, C.; Collins, S.; Briand, L.; Morcelle, S. Investigation of the structure and proteolytic activity of papain inaqueous miscible organic media (2012), Process Biochem., 47, 47-56.
[Shokhen 2011] Shokhen, M.; Khazanov, N.; Albeck, A. The mechanism of papain inhibition by peptidyl aldehydes (2011), Proteins, 79, 975-985.
[Homaei 2014] Homaei, A.; Barkheh, H.; Sariri, R.; Stevanato, R. Immobilized papain on gold nanorods as heterogeneous biocatalysts (2014), Amino Acids, 46, 1649-1657.
[Kim 2012] Kim, C.J.; Lee, D.I.; Lee, C.H.; Ahn, I.S. A dityrosine-based substrate for a protease assay: application for the selective assessment of papain and chymopapain activity (2012), Anal. Chim. Acta, 723, 101-107.
[Uygun 2012] Uygun, D.A.; Akduman, B.; Uygun, M.; Akgoel, S.; Denizli, A. Purification of papain using reactive green 5 attached supermacroporous monolithic cryogel (2012), Appl. Biochem. Biotechnol., 167, 552-563.
[Fan 2012] Fan, Y.; Yan, J.; Zhang, S.; Li, J.; Chen, D.; Duan, P. Fluorescence spectroscopic analysis of the interaction of papain with ionic liquids (2012), Appl. Biochem. Biotechnol., 168, 592-603.
[Chalabi 2014] Chalabi, M.; Khademi, F.; Yarani, R.; Mostafaie, A. Proteolytic activities of kiwifruit actinidin (Actinidia deliciosa cv. Hayward) on different fibrous and globular proteins: a comparative study of actinidin with papain (2014), Appl. Biochem. Biotechnol., 172, 4025-4037.
[Chou 2012] Chou, Y.W.; Cheng, S.C.; Lai, H.Y.; Chou, C.Y. Differential domain structure stability of the severe acute respiratory syndrome coronavirus papain-like protease (2012), Arch. Biochem. Biophys., 520, 74-80.
[Wei 2013] Wei, D.; Huang, X.; Liu, J.; Tang, M.; Zhan, C.G. Reaction pathway and free energy profile for papain-catalyzed hydrolysis of N-acetyl-Phe-Gly 4-nitroanilide (2013), Biochemistry, 52, 5145-5154.
[Rudakova 2014] Rudakova, A.S.; Rudakov, S.V.; Kakhovskaya, I.A.; Shutov, A.D. 11S Storage globulin from pumpkin seeds: regularities of proteolysis by papain (2014), Biochemistry, 79, 820-825.
[Mohr 2013] Mohr, T.; Desser, L. Plant proteolytic enzyme papain abrogates angiogenic activation of human umbilical vein endothelial cells (HUVEC) in vitro (2013), BMC Complement. Altern. Med., 13, 231.
[Esti 2013] Esti, M.; Benucci, I.; Lombardelli, C.; Liburdi, K.; Garzillo, A. Papain from papaya (Carica papaya L.) fruit and latex: Preliminary characterization in alcoholic-acidic buffer for wine application (2013), Food Bioprod. Process., 91, 595-598.
[Alpay 2015] Alpay, P.; Uygun, D. Usage of immobilized papain for enzymatic hydrolysis of proteins (2015), J. Mol. Catal. B, 111, 56-63.
[Richau 2012] Richau, K.H.; Kaschani, F.; Verdoes, M.; Pansuriya, T.C.; Niessen, S.; Stueber, K.; Colby, T.; Overkleeft, H.S.; Bogyo, M.; Van der Hoorn, R.A. Subclassification and biochemical analysis of plant papain-like cysteine proteases displays subfamily-specific characteristics (2012), Plant Physiol., 158, 1583-1599.
[Milosevic 2019] Milosevic, J.; Jankovic, B.; Prodanovic, R.; Polovic, N. Comparative stability of ficin and papain in acidic conditions and the presence of ethanol (2019), Amino Acids, 51, 829-838 .
[Mugita 2017] Mugita, N.; Nambu, T.; Takahashi, K.; Wang, P.L.; Komasa, Y. Proteases, actinidin, papain and trypsin reduce oral biofilm on the tongue in elderly subjects and in vitro (2017), Arch. Oral Biol., 82, 233-240 .
[Lachmanova 2016] Lachmanova, S.; Kolivoska, V.; Pospisil, L.; Fanelli, N.; Hromadova, M. Adsorption of papain on solid substrates of different hydrophobicity (2016), Biointerphases, 11, 031003 .
[Liu 2018] Liu, J.; Sharma, A.; Niewiara, M.; Singh, R.; Ming, R.; Yu, Q. Papain-like cysteine proteases in Carica papaya lineage-specific gene duplication and expansion (2018), BMC Genomics, 19, 26 .
[Pan 2016] Pan, A.D.; Zeng, H.Y.; Foua, G.B.; Alain, C.; Li, Y.Q. Enzymolysis of chitosan by papain and its kinetics (2016), Carbohydr. Polym., 135, 199-206 .
[Roy 2018] Roy, S.; Biswas, S. Asp72 of pro-peptide is an important pH sensor in the zymogen activation process of papain A structural and mechanistic insight (2018), Curr. Sci., 114, 2356-2362 .
[Homaei 2017] Homaei, A.; Samari, F. Investigation of activity and stability of papain by adsorption on multi-wall carbon nanotubes (2017), Int. J. Biol. Macromol., 105, 1630-1635 .
[Homaei 2015] Homaei, A. Enhanced activity and stability of papain immobilized on CNBr-activated sepharose (2015), Int. J. Biol. Macromol., 75, 373-377 .
[Leichner 2017] Leichner, C.; Menzel, C.; Laffleur, F.; Bernkop-Schnuerch, A. Development and in vitro characterization of a papain loaded mucolytic self-emulsifying drug delivery system (SEDDS) (2017), Int. J. Pharm., 530, 346-353 .
[Barekat 2019] Barekat, S.; Soltanizadeh, N. Application of high-intensity ultrasonic radiation coupled with papain treatment to modify functional properties of beef Longissimus lumborum (2019), J. Food Sci. Technol., 56, 224-232 .
[Feng 2017] Feng, L.; Cao, Y.; Xu, D.; Zhang, D.; Huang, Z. Influence of chitosan-sodium alginate pretreated with ultrasound on the enzyme activity, viscosity and structure of papain (2017), J. Sci. Food Agric., 97, 1561-1566 .
[Liu 2015] Liu, X.; Zeng, H.; Liao, M.; Claude Alain Gohi, B.; Feng, B. Determination of the kinetics and influence of the mercury ion on papain catalytic activity (2015), RSC Adv., 5, 68906-68913 .
[Zhang 2016] Zhang, B.; Li, P.; Zhang, H.; Fan, L.; Wang, H.; Li, X.; Tian, L.; Ali, N.; Ali, Z.; Zhang, Q. Papain/Zn3(PO4)2 hybrid nanoflower Preparation, characterization and its enhanced catalytic activity as an immobilized enzyme (2016), RSC Adv., 6, 46702-46710 .